BioModels BIOMD0000000241: Shi1993_Caffeine_pressor_tolerance

Organism: Homo sapiens
Publication: PMID 8422743
Annotated as: GO:0031000, GO:0008217

described in: Pharmacokinetic-pharmacodynamic modeling of caffeine: Tolerance to pressor effects
Shi J, Benowitz NL, Denaro CP and Sheiner LB. ;Clin. Pharmacol. Ther. 1993 Jan;53(1):6-14. PMID:8422743;
Abstract:
We propose a parametric pharmacokinetic-pharmacodynamic model for caffeine that quantifies the development of tolerance to the pressor effect of the drug and characterizes the mean behavior and inter-individual variation of both pharmacokinetics and pressor effect. Our study in a small group of subjects indicates that acute tolerance develops to the pressor effect of caffeine and that both the pressor effect and tolerance occur after some time delay relative to changes in plasma caffeine concentration. The half-life of equilibration of effect with plasma caffeine concentration is about 20 minutes. The half-life of development and regression of tolerance is estimated to be about 1 hour, and the model suggests that tolerance, at its fullest, causes more than a 90 percent reduction of initial (nontolerant) effect. Whereas tolerance to the pressor effect of caffeine develops in habitual coffee drinkers, the pressor response is regained after relatively brief periods of abstinence. Because of the rapid development and regression of tolerance, the pressor response to caffeine depends on how much caffeine is consumed, the schedule of consumption, and the elimination half-life of caffeine.
Caffeine intake in this version is modelled as cups of coffee drunk at regular intervals (parameter t_interval). The amount of caffeine per cup is determined by the parameter cupsize. The body weight of the person drinking is given by the parameter bodyweight.
The even coffee cup occures delayed to the drinking of each cup, as the availability of the caffeine in the digestive tract is assumed to be delayed to the ingestion by the time t_lag.

Compartments: Gut (size 1) FMA:71132; C (size 0.31) FMA:62970; P (size 1) FMA:20394; Tol (size 1); Eff (size 1)

Species
- X_gut [Gut]: initial 0; KEGG C07481; CHEBI:27732
- C_p [C]: initial 0; CHEBI:27732; KEGG C07481
- C_per [P]: initial 0; CHEBI:27732; KEGG C07481
- C_e [Eff]: initial 0; CHEBI:27732. hypothetical effect-site concentration
- C_t [Tol]: initial 0; CHEBI:27732. hypothetical antagonistic metabolite to account for tolerance development

Rules and equations
- d(X_gut)/dt = (-k_a) * X_gut
- d(C_p)/dt = k_a * F * X_gut / V_C - k12 * C_p + k21 * C_per - k10 * C_p
- d(C_per)/dt = k12 * C_p - k21 * C_per
- d(C_e)/dt = k_eo * (C_p - C_e)
- d(C_t)/dt = k_tol * (C_p - C_t)
- E = E_0 + S * C_e / (1 + C_t / T_50)

Parameters
CL = 0.11; V_C = 0.32 liter per kg; k_a = 12 per hour; t_lag = 0.15 hr; k10 = 0.34 per hour; k12 = 1.64 per hour; k21 = 1.19 per hour; t_half = 3.98 hr; F = 0.984; k_eo = 2.03 per hour; k_tol = 0.75 per hour; E_0 = 83.3 mm Hg
S = 19.07 mm Hg per (mg/l); T_50 = 0.26 mg/l; t_int (t_intervall) = 2 hr; cupsize = 90 mg; bodyweight = 80 kilogram; cups = 0

Events
- coffee cup: when time >= t_int * cups + t_lag, set cups = cups + 1, X_gut = X_gut + cupsize / bodyweight